An enzyme

Reaction
holo-[acyl-carrier protein] + H2O = 4'-phosphopantetheine + apo-[acyl-carrier protein]

Reactions in KEGG
Acyl-carrier protein + H2O <=> Pantetheine 4'-phosphate + Apo-[acyl-carrier protein] (R01623)

Substrates
holo-[acyl-carrier protein]; H2O

Products
4'-phosphopantetheine; apo-[acyl-carrier protein]

Pathways
Pantothenate and CoA biosynthesis (map00770)
Metabolic pathways (map01100)

Name of this enzyme: [acyl-carrier-protein] phosphodiesterase
EC 3.1.4.14
Class: Hydrolases > Acting on ester bonds > Phosphoric-diester hydrolases
Systematic name: holo-[acyl-carrier protein] 4'-pantetheine-phosphohydrolase
Also called: ACP hydrolyase; ACP phosphodiesterase; AcpH; [acyl-carrier-protein] 4'-pantetheine-phosphohydrolase; holo-[acyl-carrier-protein] 4'-pantetheine-phosphohydrolase

Comment
The enzyme cleaves acyl-[acyl-carrier-protein] species with acyl chains of 6-16 carbon atoms although it appears to demonstrate a preference for the unacylated acyl-carrier protein (ACP) and short-chain ACPs over the medium- and long-chain species [3]. Deletion of the gene encoding this enzyme abolishes ACP cofactor turnover in vivo [3]. Activation of apo-ACP to form the holoenzyme is carried out by EC 2.7.8.7, holo-[acyl-carrier-protein] synthase.

Orthologs
[acyl-carrier-protein] phosphodiesterase (pptH, K28885)
acyl carrier protein phosphodiesterase (acpH, K08682): E. coli acpH

History
EC 3.1.4.14 created 1972, modified 2006

References
Sobhy C. Regulation of fatty acid synthetase activity. The 4'-phosphopantetheine hydrolase of rat liver. J Biol Chem 254:8561-6 (1979) PMID:224058
Vagelos PR and Larrabes AR. Acyl carrier protein. IX. Acyl carrier protein hydrolase. J Biol Chem 242:1776-81 (1967) PMID:4290442
Thomas J and Cronan JE. The enigmatic acyl carrier protein phosphodiesterase of Escherichia coli: genetic and enzymological characterization. J Biol Chem 280:34675-83 (2005) PMID:16107329
